Rpl13a: innate immunity interactions
Curated in InnateDB. Organism: Mus musculus.

- Eed interacts with Rpl13a (physical association). coimmunoprecipitation, stem cell, embryo, PMID 24457600; affinity chromatography technology, PMID 24457600